MNXR156277: CDP-ethanolamine: diacylglycerol ethanolamine phosphotransferase (18:0/20:5(5Z,8Z,11Z,14Z,17Z))

Reaction: 1,2-Diacyl-sn-glycerol(18:0/20:5(5Z,8Z,11Z,14Z,17Z)) + CDP-ethanolamine = Phosphatidylethanolamine(18:0/20:5(5Z,8Z,11Z,14Z,17Z)) + CMP
Not balanced or not checked.
Compounds:
- 1,2-Diacyl-sn-glycerol(18:0/20:5(5Z,8Z,11Z,14Z,17Z)) (MNXM1091539; biggM:12dgr180205n3)
- CDP-ethanolamine (MNXM1103456; chebi:57876), C11H19N4O11P2, charge -1, SMILES NC1=NC(=O)N([C@@H]2O[C@H](COP(=O)([O-])OP(=O)([O-])OCC[NH3+])[C@@H](O)[C@H]2O)C=C1
- Phosphatidylethanolamine(18:0/20:5(5Z,8Z,11Z,14Z,17Z)) (MNXM1093873; biggM:pe180205n3)
- CMP (MNXM1103302; chebi:60377), C9H12N3O8P, charge -2, SMILES NC1=NC(=O)N([C@@H]2O[C@H](COP(=O)([O-])[O-])[C@@H](O)[C@H]2O)C=C1

The same reaction in each source database:
- BiGG ETHAPT_STC_EPA_c (CDP-ethanolamine: diacylglycerol ethanolamine phosphotransferase (18:0/20:5(5Z,8Z,11Z,14Z,17Z))): CMP C9H12N3O8P + H+ + Phosphatidylethanolamine(18:0/20:5(5Z,8Z,11Z,14Z,17Z)) = CDPethanolamine C11H19N4O11P2 + 1,2-Diacyl-sn-glycerol(18:0/20:5(5Z,8Z,11Z,14Z,17Z))
